TRNA-queuosine biosynthesis in Francisella tularensis subsp. holarctica (strain LVS)

Class: tRNA modification

Member: S-adenosylmethionine:tRNA ribosyltransferase-isomerase, gene queA (FTL_0729), UniProt Q2A472, EC 2.4.99.17
  7-aminomethyl-7-carbaguanosine(34) in tRNA + S-adenosyl-L-methionine = epoxyqueuosine(34) in tRNA + adenine + L-methionine + 2 H(+) [RHEA:32155]
  Location: Cytoplasm
  Function: Transfers and isomerizes the ribose moiety from AdoMet to the 7-aminomethyl group of 7-deazaguanine (preQ1-tRNA) to give epoxyqueuosine (oQ-tRNA).
  Evidence for the pathway: by sequence model
Member: Queuine tRNA-ribosyltransferase, gene tgt (FTL_0843), UniProt Q2A3Y7, EC 2.4.2.29
  7-aminomethyl-7-carbaguanine + guanosine(34) in tRNA = 7-aminomethyl-7-carbaguanosine(34) in tRNA + guanine [RHEA:24104]
  Cofactors: Zn(2+)
  Function: Catalyzes the base-exchange of a guanine (G) residue with the queuine precursor 7-aminomethyl-7-deazaguanine (PreQ1) at position 34 (anticodon wobble position) in tRNAs with GU(N) anticodons (tRNA-Asp, -Asn, -His and -Tyr). Catalysis occurs through a double-displacement mechanism. The nucleophile active site attacks the C1' of nucleotide 34 to detach the guanine base from the RNA, forming a covalent enzyme-RNA intermediate. The proton acceptor active site deprotonates the incoming PreQ1, allowing a nucleophilic attack on the C1' of the ribose to form the product. After dissociation, two additional enzymatic reactions on the tRNA convert PreQ1 to queuine (Q), resulting in the hypermodified nucleoside queuosine (7-(((4,5-cis-dihydroxy-2-cyclopenten-1-yl)amino)methyl)-7-deazaguanosine).
  Evidence for the pathway: by sequence model
